enkephalinamide-Met, Ala(2)-
Rattus norvegicus, Comparative Toxicogenomics Database, MeSH C022118

Effects on cell and tissue processes:
- Naloxone inhibits the reaction [[Protons co-treated with enkephalinamide-Met, Ala(2)-] results in decreased activation of adenylate cyclase activity], in Corpus Striatum, Subcellular Fractions (PMID 6094742)
- Phosphatidylcholines inhibits the reaction [[Protons co-treated with enkephalinamide-Met, Ala(2)-] results in decreased activation of adenylate cyclase activity], in Corpus Striatum, Subcellular Fractions (PMID 6094742)
- [Protons co-treated with enkephalinamide-Met, Ala(2)-] results in decreased activation of adenylate cyclase activity, in Corpus Striatum, Subcellular Fractions (PMID 6094742)
